DGKG (Diacylglycerol kinase gamma, P49619, 1), Homo sapiens
===========================================================

Lipid metabolism enzyme curated in SwissLipids (SLP:000000938). Curated reactions: 1.

- 1,2-di-(9Z-octadecenoyl)-sn-glycerol + ATP => 1,2-di-(9Z-octadecenoyl)-sn-glycero-3-phosphate + ADP + H+ [RHEA:40328]